OptFlux repository model iLC915: Fatty acid metabolism
Organism: Komagataella phaffii GS115
53 reactions and 10 genes.

1. acyl-CoA desaturase
   2 H2O_H2O + (9Z,12Z,15Z)-Octadecatrienoyl-CoA_C39H64N7O17P3S => 2 H+_H + Oxygen_O2 + (9Z,12Z)-Octadecadienoyl-CoA_C39H66N7O17P3S  (peroxisome)

2. Octadecanoyl-CoA:oxygen 2-oxidoreductase
   Stearoyl-CoA_C39H70N7O17P3S + Oxygen_O2 => trans-Octadec-2-enoyl-CoA_C39H68N7O17P3S + H2O2_H2O2  (peroxisome)
   Genes: PAS_chr1-4_0538

3. (S)-3-Hydroxyoctadecanoyl-CoA hydro-lyase
   trans-Octadec-2-enoyl-CoA_C39H68N7O17P3S + H2O_H2O => (S)-3-Hydroxyoctadecanoyl-CoA  (peroxisome)
   Genes: PAS_chr4_0338

4. (S)-3-Hydroxyoctadecanoyl-CoA:NAD+ oxidoreductase
   NAD+_C21H28N7O14P2 + (S)-3-Hydroxyoctadecanoyl-CoA => H+_H + NADH_C21H29N7O14P2 + 3-Oxooctadecanoyl-CoA_C39H68N7O18P3S  (peroxisome)
   Genes: PAS_chr4_0368 or PAS_chr4_0988

5. Octadecanoyl-CoA:acetyl-CoA C-acyltransferase
   CoA_C21H36N7O16P3S + 3-Oxooctadecanoyl-CoA_C39H68N7O18P3S => Palmitoyl-CoA_C37H66N7O17P3S + Acetyl-CoA_C23H38N7O17P3S  (peroxisome)
   Genes: PAS_chr2-1_0776 or PAS_chr1-3_0016

6. Palmitoyl-CoA:oxygen 2-oxidoreductase
   Oxygen_O2 + Palmitoyl-CoA_C37H66N7O17P3S => trans-Hexadec-2-enoyl-CoA_C37H64N7O17P3S + H2O2_H2O2  (peroxisome)
   Genes: PAS_chr1-4_0538

7. (S)-3-Hydroxyhexadecanoyl-CoA hydro-lyase
   trans-Hexadec-2-enoyl-CoA_C37H64N7O17P3S + H2O_H2O => (S)-3-Hydroxyhexadecanoyl-CoA_C37H66N7O18P3S  (peroxisome)
   Genes: PAS_chr4_0338

8. (S)-3-Hydroxyhexadecanoyl-CoA:NAD+ oxidoreductase
   NAD+_C21H28N7O14P2 + (S)-3-Hydroxyhexadecanoyl-CoA_C37H66N7O18P3S => H+_H + 3-Oxopalmitoyl-CoA_C37H64N7O18P3S + NADH_C21H29N7O14P2  (peroxisome)
   Genes: PAS_chr4_0368 or PAS_chr4_0988

9. myristoyl-CoA:acetylCoA C-myristoyltransferase
   3-Oxopalmitoyl-CoA_C37H64N7O18P3S + CoA_C21H36N7O16P3S => Tetradecanoyl-CoA_C35H62N7O17P3S + Acetyl-CoA_C23H38N7O17P3S  (peroxisome)
   Genes: PAS_chr2-1_0776 or PAS_chr1-3_0016

10. Tetradecanoyl-CoA:(acceptor) 2,3-oxidoreductase
   Tetradecanoyl-CoA_C35H62N7O17P3S + Oxygen_O2 => trans-Tetradec-2-enoyl-CoA_C35H60N7O17P3S + H2O2_H2O2  (peroxisome)
   Genes: PAS_chr1-4_0538

11. (S)-3-Hydroxytetradecanoyl-CoA hydro-lyase
   trans-Tetradec-2-enoyl-CoA_C35H60N7O17P3S + H2O_H2O => (S)-3-Hydroxytetradecanoyl-CoA_C35H62N7O18P3S  (peroxisome)
   Genes: PAS_chr4_0338

12. (S)-3-Hydroxytetradecanoyl-CoA:NAD+ oxidoreductase
   NAD+_C21H28N7O14P2 + (S)-3-Hydroxytetradecanoyl-CoA_C35H62N7O18P3S => H+_H + NADH_C21H29N7O14P2 + 3-Oxotetradecanoyl-CoA_C35H60N7O18P3S  (peroxisome)
   Genes: PAS_chr4_0368 or PAS_chr4_0988

13. Lauroyl-CoA:acetyl-CoA C-acyltransferase
   CoA_C21H36N7O16P3S + 3-Oxotetradecanoyl-CoA_C35H60N7O18P3S => Dodecanoyl-CoA_C33H58N7O17P3S + Acetyl-CoA_C23H38N7O17P3S  (peroxisome)
   Genes: PAS_chr2-1_0776 or PAS_chr1-3_0016

14. Lauroyl-CoA:(acceptor) 2,3-oxidoreductase
   Dodecanoyl-CoA_C33H58N7O17P3S + Oxygen_O2 => 2-trans-Dodecenoyl-CoA_C33H56N7O17P3S + H2O2_H2O2  (peroxisome)
   Genes: PAS_chr1-4_0538

15. (S)-3-Hydroxydodecanoyl-CoA hydro-lyase
   2-trans-Dodecenoyl-CoA_C33H56N7O17P3S + H2O_H2O => (S)-3-Hydroxydodecanoyl-CoA_C33H58N7O18P3S  (peroxisome)
   Genes: PAS_chr4_0338

16. (S)-3-hydroxydodecanoyl-CoA:NAD+ oxidoreductase
   (S)-3-Hydroxydodecanoyl-CoA_C33H58N7O18P3S + NAD+_C21H28N7O14P2 => 3-Oxododecanoyl-CoA_C33H56N7O18P3S + H+_H + NADH_C21H29N7O14P2  (peroxisome)
   Genes: PAS_chr4_0368 or PAS_chr4_0988

17. Decanoyl-CoA:acetyl-CoA C-acyltransferase
   3-Oxododecanoyl-CoA_C33H56N7O18P3S + CoA_C21H36N7O16P3S => Decanoyl-CoA_C31H54N7O17P3S + Acetyl-CoA_C23H38N7O17P3S  (peroxisome)
   Genes: PAS_chr2-1_0776 or PAS_chr1-3_0016

18. Decanoyl-CoA:(acceptor) 2,3-oxidoreductase
   Decanoyl-CoA_C31H54N7O17P3S + Oxygen_O2 => trans-Dec-2-enoyl-CoA_C31H52N7O17P3S + H2O2_H2O2  (peroxisome)
   Genes: PAS_chr1-4_0538

19. (S)-Hydroxydecanoyl-CoA hydro-lyase
   trans-Dec-2-enoyl-CoA_C31H52N7O17P3S + H2O_H2O => (S)-Hydroxydecanoyl-CoA_C31H54N7O18P3S  (peroxisome)
   Genes: PAS_chr4_0338

20. (S)-hydroxydecanoyl-CoA:NAD+ oxidoreductase
   (S)-Hydroxydecanoyl-CoA_C31H54N7O18P3S + NAD+_C21H28N7O14P2 => 3-Oxodecanoyl-CoA_C31H52N7O18P3S + H+_H + NADH_C21H29N7O14P2  (peroxisome)
   Genes: PAS_chr4_0368 or PAS_chr4_0988

21. Octanoyl-CoA:acetyl-CoA C-acyltransferase
   3-Oxodecanoyl-CoA_C31H52N7O18P3S + CoA_C21H36N7O16P3S => Octanoyl-CoA_C29H50N7O17P3S + Acetyl-CoA_C23H38N7O17P3S  (peroxisome)
   Genes: PAS_chr2-1_0776 or PAS_chr1-3_0016

22. Octanoyl-CoA:oxygen 2-oxidoreductase
   Oxygen_O2 + Octanoyl-CoA_C29H50N7O17P3S => H2O2_H2O2 + trans-Oct-2-enoyl-CoA_C29H48N7O17P3S  (peroxisome)
   Genes: PAS_chr1-4_0538

23. (S)-Hydroxyoctanoyl-CoA hydro-lyase
   H2O_H2O + trans-Oct-2-enoyl-CoA_C29H48N7O17P3S => (S)-Hydroxyoctanoyl-CoA_C29H50N7O18P3S  (peroxisome)
   Genes: PAS_chr4_0338

24. (S)-hydroxyoctanoyl-CoA:NAD+ oxidoreductase
   (S)-Hydroxyoctanoyl-CoA_C29H50N7O18P3S + NAD+_C21H28N7O14P2 => 3-Oxooctanoyl-CoA_C29H48N7O18P3S + H+_H + NADH_C21H29N7O14P2  (peroxisome)
   Genes: PAS_chr4_0368 or PAS_chr4_0988

25. Hexanoyl-CoA:acetyl-CoA C-acyltransferase
   3-Oxooctanoyl-CoA_C29H48N7O18P3S + CoA_C21H36N7O16P3S => Hexanoyl-CoA_C27H46N7O17P3S + Acetyl-CoA_C23H38N7O17P3S  (peroxisome)
   Genes: PAS_chr2-1_0776 or PAS_chr1-3_0016

26. Hexanoyl-CoA:(acceptor) 2,3-oxidoreductase
   Hexanoyl-CoA_C27H46N7O17P3S + Oxygen_O2 => trans-Hex-2-enoyl-CoA_C27H44N7O17P3S + H2O2_H2O2  (peroxisome)
   Genes: PAS_chr1-4_0538

27. (S)-Hydroxyhexanoyl-CoA hydro-lyase
   trans-Hex-2-enoyl-CoA_C27H44N7O17P3S + H2O_H2O => (S)-Hydroxyhexanoyl-CoA_C27H46N7O18P3S  (peroxisome)
   Genes: PAS_chr4_0338

28. (S)-hydroxyhexanoyl-CoA:NAD+ oxidoreductase
   (S)-Hydroxyhexanoyl-CoA_C27H46N7O18P3S + NAD+_C21H28N7O14P2 => 3-Oxohexanoyl-CoA_C27H44N7O18P3S + H+_H + NADH_C21H29N7O14P2  (peroxisome)
   Genes: PAS_chr4_0368 or PAS_chr4_0988

29. butanoyl-CoA:acetyl-CoA C-butanoyltransferase
   3-Oxohexanoyl-CoA_C27H44N7O18P3S + CoA_C21H36N7O16P3S => Butanoyl-CoA_C25H42N7O17P3S + Acetyl-CoA_C23H38N7O17P3S  (peroxisome)
   Genes: PAS_chr2-2_0267

30. Butanoyl-CoA:oxygen 2-oxidoreductase
   Butanoyl-CoA_C25H42N7O17P3S + Oxygen_O2 => Crotonoyl-CoA_C25H40N7O17P3S + H2O2_H2O2  (peroxisome)
   Genes: PAS_chr1-4_0538

31. (S)-3-Hydroxybutanoyl-CoA hydro-lyase
   Crotonoyl-CoA_C25H40N7O17P3S + H2O_H2O => (S)-3-Hydroxybutanoyl-CoA_C25H42N7O18P3S  (peroxisome)

32. (S)-3-Hydroxybutanoyl-CoA:NAD+ oxidoreductase
   (S)-3-Hydroxybutanoyl-CoA_C25H42N7O18P3S + NAD+_C21H28N7O14P2 => H+_H + NADH_C21H29N7O14P2 + Acetoacetyl-CoA_C25H40N7O18P3S  (peroxisome)
   Genes: PAS_chr4_0368 or PAS_chr4_0988

33. Eicosanoyl-CoA:oxygen 2-oxidoreductase
   Eicosanoyl-CoA_C41H74N7O17P3S + Oxygen_O2 => trans-Eicosa-2-enoyl-CoA + H2O2_H2O2  (peroxisome)
   Genes: PAS_chr1-4_0538

34. (S)-3-Hydroxyeicosanoyl-CoA hydro-lyase
   trans-Eicosa-2-enoyl-CoA + H2O_H2O => (S)-3-Hydroxyeicosanoyl-CoA  (peroxisome)
   Genes: PAS_chr4_0338

35. (S)-3-Hydroxyeicosanoyl-CoA:NAD+ oxidoreductase
   (S)-3-Hydroxyeicosanoyl-CoA + NAD+_C21H28N7O14P2 => 3-Oxoeicosanoyl-CoA + H+_H + NADH_C21H29N7O14P2  (peroxisome)
   Genes: PAS_chr4_0368 or PAS_chr4_0988

36. Eicosanoyl-CoA:acetyl-CoA C-acyltransferase
   3-Oxoeicosanoyl-CoA + CoA_C21H36N7O16P3S => Stearoyl-CoA_C39H70N7O17P3S + Acetyl-CoA_C23H38N7O17P3S  (peroxisome)
   Genes: PAS_chr1-4_0538

37. Docosanoyl-CoA[p]:oxygen 2-oxidoreductase
   Hexacosanoyl-CoA + Oxygen_O2 => trans-Hexacosa-2-enoyl-CoA + H2O2_H2O2  (peroxisome)
   Genes: PAS_chr1-4_0538

38. (S)-3-Hydroxydocosanoyl-CoA hydro-lyase
   H2O_H2O + trans-Hexacosa-2-enoyl-CoA => (S)-3-Hydroxyhexacosanoyl-CoA  (peroxisome)
   Genes: PAS_chr4_0338

39. (S)-3-Hydroxydocosanoyl-CoA:NAD+ oxidoreductase
   NAD+_C21H28N7O14P2 + (S)-3-Hydroxyhexacosanoyl-CoA => 3-Oxohexacosanoyl-CoA + H+_H + NADH_C21H29N7O14P2  (peroxisome)
   Genes: PAS_chr4_0368 or PAS_chr4_0988

40. Docosanoyl-CoA:acetyl-CoA C-acyltransferase
   3-Oxohexacosanoyl-CoA + CoA_C21H36N7O16P3S => Tetracosanoyl-CoA_C45H82N7O17P3S + Acetyl-CoA_C23H38N7O17P3S  (peroxisome)
   Genes: PAS_chr1-4_0538

41. Docosanoyl-CoA[p]:oxygen 2-oxidoreductase
   Tetracosanoyl-CoA_C45H82N7O17P3S + Oxygen_O2 => trans-Tetracosa-2-enoyl-CoA + H2O2_H2O2  (peroxisome)
   Genes: PAS_chr1-4_0538

42. (S)-3-Hydroxydocosanoyl-CoA hydro-lyase
   trans-Tetracosa-2-enoyl-CoA + H2O_H2O => (S)-3-Hydroxytetracosanoyl-CoA  (peroxisome)
   Genes: PAS_chr4_0338

43. (S)-3-Hydroxydocosanoyl-CoA:NAD+ oxidoreductase
   (S)-3-Hydroxytetracosanoyl-CoA + NAD+_C21H28N7O14P2 => 3-Oxotetracosanoyl-CoA + H+_H + NADH_C21H29N7O14P2  (peroxisome)
   Genes: PAS_chr4_0368 or PAS_chr4_0988

44. Docosanoyl-CoA:acetyl-CoA C-acyltransferase
   3-Oxotetracosanoyl-CoA + CoA_C21H36N7O16P3S => Docosanoyl-CoA_C43H78N7O17P3S + Acetyl-CoA_C23H38N7O17P3S  (peroxisome)
   Genes: PAS_chr1-4_0538

45. Docosanoyl-CoA[p]:oxygen 2-oxidoreductase
   Docosanoyl-CoA_C43H78N7O17P3S + Oxygen_O2 => trans-Docosa-2-enoyl-CoA + H2O2_H2O2  (peroxisome)
   Genes: PAS_chr1-4_0538

46. (S)-3-Hydroxydocosanoyl-CoA hydro-lyase
   H2O_H2O + trans-Docosa-2-enoyl-CoA => (S)-3-Hydroxydocosanoyl-CoA  (peroxisome)
   Genes: PAS_chr4_0338

47. (S)-3-Hydroxydocosanoyl-CoA:NAD+ oxidoreductase
   NAD+_C21H28N7O14P2 + (S)-3-Hydroxydocosanoyl-CoA => H+_H + NADH_C21H29N7O14P2 + 3-Oxodocosanoyl-CoA  (peroxisome)
   Genes: PAS_chr4_0368 or PAS_chr4_0988

48. Docosanoyl-CoA:acetyl-CoA C-acyltransferase
   3-Oxodocosanoyl-CoA + CoA_C21H36N7O16P3S => Eicosanoyl-CoA_C41H74N7O17P3S + Acetyl-CoA_C23H38N7O17P3S  (peroxisome)
   Genes: PAS_chr1-4_0538

49. acyl-CoA desaturase
   2 H2O_H2O + (9Z,12Z)-Octadecadienoyl-CoA_C39H66N7O17P3S => (9Z)-Octadecenoyl-CoA_C39H68N7O17P3S + 2 H+_H + Oxygen_O2  (peroxisome)

50. steroyl-CoA,hydrogen-donor:oxygen oxidoreductase
   (9Z)-Octadecenoyl-CoA_C39H68N7O17P3S + 2 H2O_H2O => Stearoyl-CoA_C39H70N7O17P3S + 2 H+_H + Oxygen_O2  (peroxisome)

51. fatty acid desaturase 2 (delta-6 desaturase)
   Oxygen_O2 + (9Z,12Z,15Z)-Octadecatrienoic acid_C18H30O2 + 2 NADPH_C21H30N7O17P3 => 2 H2O_H2O + (6Z,9Z,12Z,15Z)-Octadecatetraenoic acid_C18H28O2 + NADP+_C21H29N7O17P3  (cytoplasm)
   Genes: PAS_chr4_0052 or PAS_chr4_0743

52. Palmitaldehyde:NAD+ oxidoreductase
   NAD+_C21H28N7O14P2 + Hexadecanal_C16H32O + H2O_H2O => NADH_C21H29N7O14P2 + Hexadecanoic acid_C16H32O2 + H+_H  (cytoplasm)
   Genes: PAS_chr1-4_0064

53. L-Aspartate:2-oxoglutarate aminotransferase
   L-Aspartate_C4H7NO4 + 2-Oxoglutarate_C5H6O5 => L-Glutamate_C5H9NO4 + Oxaloacetate_C4H4O5  (peroxisome)